pomca (ZFIN:ZDB-GENE-030513-2)
Organism: Danio rerio
Type: Gene Ontology causal activity model

Annotated activities:
- pomca has hormone activity [sequence similarity: PMID 14667571]
- pomca acts causally upstream of or within melanosome localization [mutant phenotype: PMID 21209207]
- pomca acts causally upstream of or within multicellular organismal response to stress [expression pattern: PMID 25748166]
- pomca acts causally upstream of or within regulation of hematopoietic stem cell differentiation [genetic interaction: PMID 27424782]
- pomca acts causally upstream of or within neuropeptide signaling pathway [direct assay: PMID 14709799]
- pomca has neuropeptide hormone activity [direct assay: PMID 14709799]